L-Alanine + Glyoxylic acid = Pyruvic acid + Glycine ( Glycine and Serine metabolism )

Organism: Homo sapiens
Source: INOH (Pathway Commons 12) MI0020247

Steps:

Reaction 1: Transference
Reaction: Glycine + Pyruvic acid <=> Glyoxylic acid + L-Alanine
Takes place in: cell
Catalysed by: AGXT | AGXT2
Follows, from another pathway: L-Tetrahydro-folic acid + L-Serine = 5,10-Methylene-tetrahydro-folic acid + Glycine + H2O ( Glycine and Serine metabolism ); Acetyl-CoA + Glycine = CoA + L-2-Amino-3-oxo-butanoic acid ( Glycine and Serine metabolism )

Members (2): AGXT, AGXT2